MNXR154785: Metabolism (Formation/Degradation) of AspAlaArg

Reaction: L-alanine + L-aspartate + L-arginine = Asparaginyl-Alanyl-Arginine + 2 H2O
Mass and charge balanced.
Compounds:
- L-alanine (MNXM1105732; chebi:57972), C3H7NO2, charge 0, SMILES C[C@H]([NH3+])C(=O)[O-]
- L-aspartate (MNXM1364497; chebi:29991), C4H6NO4, charge -1, SMILES [NH3+][C@@H](CC(=O)[O-])C(=O)[O-]
- L-arginine (MNXM739527; chebi:32682), C6H15N4O2, charge 1, SMILES NC(=[NH2+])NCCC[C@H]([NH3+])C(=O)[O-]
- Asparaginyl-Alanyl-Arginine (MNXM744646; biggM:aspalaarg), C13H24N6O6, charge 0, SMILES C[C@H](NC(=O)[C@H](N)CC(=O)[O-])C(=O)N[C@H](CCCNC(N)=[NH2+])C(=O)O
- H2O (WATER; mnx:WATER), H2O, charge 0, SMILES [H]O[H]

The same reaction in each source database:
- BiGG ASPALAARGr (Metabolism (Formation/Degradation) of AspAlaArg): L-Alanine + L-Arginine + L-Aspartate = 2 H2O H2O + Asparaginyl-Alanyl-Arginine
- VMH ASPALAARGr: 2 Water + Asparaginyl-Alanyl-Arginine => L-aspartate + L-alanine + L-arginine
